perillyl aldehyde + NADP(+) + H2O = perillate + NADPH + 2 H(+)
Rhea reaction RHEA:60732

Left side:
- perillyl aldehyde: CHEBI:15421; formula C10H14O, charge 0; SMILES C=C(C)C1CC=C(C=O)CC1
- NADP(+) [NADP(3−)]: CHEBI:58349; formula C21H25N7O17P3, charge -3; SMILES NC(=O)c1ccc[n+]([C@@H]2O[C@H](COP(=O)([O-])OP(=O)([O-])OC[C@H]3O[C@@H](n4cnc5c(N)ncnc54)[C@H](OP(=O)([O-])[O-])[C@@H]3O)[C@@H](O)[C@H]2O)c1
- H2O [water]: CHEBI:15377; formula H2O, charge 0; SMILES O
Right side:
- perillate: CHEBI:62641; formula C10H13O2, charge -1; SMILES C=C(C)C1CC=C(C(=O)[O-])CC1
- NADPH [NADPH(4−)]: CHEBI:57783; formula C21H26N7O17P3, charge -4; SMILES NC(=O)C1=CN([C@@H]2O[C@H](COP(=O)([O-])OP(=O)([O-])OC[C@H]3O[C@@H](n4cnc5c(N)ncnc54)[C@H](OP(=O)([O-])[O-])[C@@H]3O)[C@@H](O)[C@H]2O)C=CC1
- 2 x H(+) [hydron]: CHEBI:15378; formula H, charge 1; SMILES [H+]
Reaction SMILES (left to right): [H]C(=O)C1=CCC(C(=C)C)CC1.NC(=O)C1=CC=C[N+]([C@@H]2O[C@H](COP(=O)([O-])OP(=O)([O-])OC[C@H]3O[C@@H](N4C=NC5=C4N=CN=C5N)[C@H](OP(=O)([O-])[O-])[C@@H]3O)[C@@H](O)[C@H]2O)=C1.[H]O[H]>>C=C(C)C1CC=C(C(=O)[O-])CC1.NC(=O)C1=CN([C@@H]2O[C@H](COP(=O)([O-])OP(=O)([O-])OC[C@H]3O[C@@H](N4C=NC5=C4N=CN=C5N)[C@H](OP(=O)([O-])[O-])[C@@H]3O)[C@@H](O)[C@H]2O)C=CC1.[H+].[H+]
Status: approved, chemically balanced.
Gene Ontology function: GO:0033721 aldehyde dehydrogenase (NADP+) activity
Specific form of: an aldehyde + NADP(+) + H2O = a carboxylate + NADPH + 2 H(+) (RHEA:11888)

Enzymes curated in Swiss-Prot (1 proteins, 1 organisms):
- Tanacetum cinerariifolium (Dalmatian daisy) (Chrysanthemum cinerariifolium): ALDH1, Aldehyde dehydrogenase 1 (A0A2I7G3B0; physiological direction left-to-right; experimental; PMID:29122986)

Literature: PMID:29122986
